Pathway figure: Rewired upstream transcription subnetwork in regulating the downstream pentose phosphate pathway in biomass conversion in Y-50049 yeast strain versus the wild-type
Paper: ChiNet uncovers rewired transcription subnetworks in tolerant yeast for advanced biofuels conversion. Yang Zhang, et al. Nucleic Acids Res. 2015 May 19;43(9):4393-4407. PMC4482087, F7
Candidate Homo sapiens genes, from OCR of the figure and alias matching: RFX1, NRG2, FBP1, NOM1, TAL1, PGM1

Caption: The rewired upstream transcription subnetwork in regulating the downstream pentose phosphate pathway in biomass conversion in Y-50049 yeast strain versus the wild-type. In the rewired upstream transcription subnetwork identified by ChiNet (P-value = 1.97 × 10−14), orange edges are significantly rewired transcription regulation; blue edges are significantly conserved transcription regulation; and short dashed edges are known transcription regulation but may be inactive. Oval nodes represent known TFs: those over-expressed in Y-50049 are in red, darker for strongly over-expressed; those under-expressed in Y-50049 are in green, darker for strongly under-expressed. In the downstream metabolic pathway, the square boxes labeled with enzyme commission numbers represent enzymes. Those in green are annotated. Those with an accompanying orange box with gene name were measured in our gene expression experiment. The open circles indicate metabolites. Edges associated with boxes and circles together represent enzymatic reactions. The pentose phosphate pathway diagram is based on KEGG Pathway ().
